Ms4a4b (MGI:MGI:1913083)
Organism: Mus musculus
Type: Gene Ontology causal activity model

Other statements:
- Ms4a4b (located in plasma membrane) [direct assay: PMID 10878334]